Organism: Saccharomyces cerevisiae S288C
Location: Mitochondrion
General function: Involved in ATP binding
Specific function: Furnishes a means for formation of correctly charged Gln-tRNA(Gln) through the transamidation of misacylated Glu- tRNA(Gln) in the mitochondria. The reaction takes place in the presence of glutamine and ATP through an activated gamma-phospho- Glu-tRNA(Gln)

## Metabolites
L-Glutamine; Adenosine triphosphate; L-Glutamic acid; phosphate; ADP

## References
PMID 9169869, PMID 17322287, PMID 14562095, PMID 14562106, PMID 16823961, PMID 19417106

Protein: Glutamyl-tRNA(Gln) amidotransferase subunit F, mitochondrial (GTF1, YGR102C, UniProt P53260); also called Glu-ADT subunit F, gatF